Cyclin-dependent kinase inhibitor FAR1 (FAR1, UniProt P21268)

Organism: Saccharomyces cerevisiae S288C

Function
CDK inhibitor and nuclear anchor; during the cell cycle Far1p sequesters the GEF Cdc24p in the nucleus; phosphorylation by Cdc28p-Cln results in SCFCdc4 complex-mediated ubiquitin-dependent degradation, releasing Cdc24p for export and activation of GTPase Cdc42p; in response to pheromone, phosphorylation of Far1p by MAPK Fus3p results in association with, and inhibition of Cdc28p-Cln, as well as Msn5p mediated nuclear export of Far1p-Cdc24p, targeting Cdc24p to polarity sites. - SGD

Regulation
Guanine nucleotide-binding protein subunit beta activates (+) Cyclin-dependent kinase inhibitor FAR1
Cyclin-dependent kinase inhibitor FAR1 activates (+) Cell division control protein 24 CDC 24
Guanine nucleotide-binding protein subunit gamma activates (+) Cyclin-dependent kinase inhibitor FAR1